RHEA:42872: N(4)-aminopropylspermidine + S-adenosyl 3-(methylsulfanyl)propylamine = N(4)-bis(aminopropyl)spermidine + S-methyl-5'-thioadenosine + H(+)

Left side:
- N(4)-aminopropylspermidine [N4-aminopropylspermidine(4+)]: CHEBI:82770; formula C10H30N4, charge 4; SMILES [NH3+]CCCC[NH+](CCC[NH3+])CCC[NH3+]
- S-adenosyl 3-(methylsulfanyl)propylamine [S-adenosylmethioninaminium]: CHEBI:57443; formula C14H24N6O3S, charge 2; SMILES C[S+](CCC[NH3+])C[C@H]1O[C@@H](n2cnc3c(N)ncnc32)[C@H](O)[C@@H]1O
Right side:
- N(4)-bis(aminopropyl)spermidine [N4-bis(aminopropyl)spermidine(5+)]: CHEBI:82771; formula C13H38N5, charge 5; SMILES [NH3+]CCCC[N+](CCC[NH3+])(CCC[NH3+])CCC[NH3+]
- S-methyl-5'-thioadenosine [5'-S-methyl-5'-thioadenosine]: CHEBI:17509; formula C11H15N5O3S, charge 0; SMILES CSC[C@H]1O[C@@H](n2cnc3c(N)ncnc32)[C@H](O)[C@@H]1O
- H(+) [hydron]: CHEBI:15378; formula H, charge 1; SMILES [H+]
Reaction SMILES (left to right): [NH3+]CCCC[NH+](CCC[NH3+])CCC[NH3+].C[S+](CCC[NH3+])C[C@H]1O[C@@H](N2C=NC3=C2N=CN=C3N)[C@H](O)[C@@H]1O>>[NH3+]CCCC[N+](CCC[NH3+])(CCC[NH3+])CCC[NH3+].CSC[C@H]1O[C@@H](N2C=NC3=C2N=CN=C3N)[C@H](O)[C@@H]1O.[H+]
Status: approved, chemically balanced.
Cross-references: KEGG R11160; MetaCyc RXN-15865
Comment: RHEA:42872 part of RHEA:44132

Literature: PMID:24610711
